SMARCB1: innate immunity interactions
Curated in InnateDB. Organism: Homo sapiens.

- Complex of 3 interactors (physical association). anti bait coimmunoprecipitation, T cell, T-lymphocyte cell line, PMID 20506188
- Complex of 4 interactors (physical association). anti bait coimmunoprecipitation, T cell, T-lymphocyte cell line, PMID 20506188
- Phosphorylation of SMARCB1 by AKT1 (phosphorylation reaction; AKT1 as enzyme, SMARCB1 as enzyme target). protein kinase assay, PMID 16568092
- SMARCB1 interacts with AKT1 (physical association). coimmunoprecipitation, epithelial cell, cervical cell line, PMID 16568092; pull down, PMID 16568092; affinity chromatography technology, PMID 16568092
- SMARCB1 interacts with CDKN1A (physical association; CDKN1A dna). chromatin immunoprecipitation assay, T cell, T-lymphocyte cell line, PMID 20506188
- SMARCB1 interacts with CSF1R (physical association; CSF1R dna). chromatin immunoprecipitation assay, T cell, T-lymphocyte cell line, PMID 20506188
- SMARCB1 interacts with CSF2 (physical association; CSF2 dna). chromatin immunoprecipitation assay, T cell, T-lymphocyte cell line, PMID 20506188
- SMARCB1 interacts with EGR1 (physical association; SMARCB1 dna). chromatin immunoprecipitation array, monocyte, peripheral blood, PMID 19374776
- SMARCB1 interacts with IL3 (physical association; IL3 dna). chromatin immunoprecipitation assay, T cell, T-lymphocyte cell line, PMID 20506188
- SMARCB1 interacts with MPO (physical association; MPO dna). chromatin immunoprecipitation assay, T cell, T-lymphocyte cell line, PMID 20506188
- SMARCB1 interacts with SMARCC1 (physical association). anti tag coimmunoprecipitation, epithelial cell, cervical cancer cell line, PMID 16568092; pull down, PMID 16568092; affinity chromatography technology, PMID 18809673; affinity chromatography technology, PMID 16568092; affinity chromatography technology, PMID 19650111; affinity chromatography technology, PMID 9584200; affinity chromatography technology, PMID 15150092; affinity chromatography technology, PMID 21520050